EC 2.7.1.40: pyruvate kinase (BRENDA) (part 14 of 17)
Reaction: ATP + pyruvate = ADP + phosphoenolpyruvate

Protein in Tenebrio molitor: coleoptera, larvae [Lesicki 1984]; studied in [Papadopoulos 2005]
Substrates and products in Tenebrio molitor: ADP + phosphoenolpyruvate -> ATP + pyruvate [Lesicki 1984, Papadopoulos 2005]
Activators (+) in Tenebrio molitor: methyl paraoxon (in larvae, low doses of methyl paraoxon and methyl parathion activatd the enzyme but as the dose increases the Km value returned to normal levels) [Papadopoulos 2005]; methyl parathion (in larvae, low doses of methyl paraoxon and methyl parathion activated the enzyme but as the dose increases the Km value returned to normal levels) [Papadopoulos 2005]
Inhibitors (-) in Tenebrio molitor: L-alanine [Lesicki 1984]; increasing buffer concentrations inhibit, least inhibitory: imidazole-HCl [Lesicki 1984]
KM in Tenebrio molitor: kinetic properties compared to pyruvate kinase from other insects [Lesicki 1984]; 0.04-0.063 mM for phosphoenolpyruvate (in the presence of fructose 1,6-diphosphate) [Lesicki 1984]; 0.16-0.17 mM for ADP [Lesicki 1984]; 0.35 mM for phosphoenolpyruvate [Lesicki 1984]; 0.88 mM for phosphoenolpyruvate (in the presence of alanine) [Lesicki 1984]; Km value of the enzyme towards phosphoenolpyruvate is higher in the pupae stage than in the rest developmental stages although the same enzyme type appears to be present throughout the life span of the insect. Starvation results to activation of the enzyme by increasing the Km value in the two feeding stages, namely larvae and adult, while injury has the opposite effect [Papadopoulos 2005]; 0.22 mM for phosphoenolpyruvate (enzyme from larva) [Papadopoulos 2005]; 0.26 mM for phosphoenolpyruvate (enzyme from adult) [Papadopoulos 2005]; 0.6 mM for phosphoenolpyruvate (enzyme from pupae) [Papadopoulos 2005]
Specific activity in Tenebrio molitor: 9.69 µmol/min/mg [Papadopoulos 2005]
Localisation in Tenebrio molitor: cytosol [Papadopoulos 2005]
Source tissue in Tenebrio molitor: fat body [Lesicki 1984]; larva [Lesicki 1984, Papadopoulos 2005]; adult [Papadopoulos 2005]; pupa [Papadopoulos 2005]; whole body (homogenate) [Papadopoulos 2005]
pH optimum in Tenebrio molitor: 6.6-6.9 [Lesicki 1984]

Protein in Thermotoga maritima: studied in [Johnsen 2003]
Metals and ions in Thermotoga maritima: Ca2+ (divalent cation required, at 1 mM Ca2+ activation results in 3% of the activity with Mg2+) [Johnsen 2003]; Co2+ (divalent cation required, at 1 mM Co2+ activation results in 120% of the activity with Mg2+) [Johnsen 2003]; Mg2+ (divalent cation required) [Johnsen 2003]; Mn2+ (divalent cation required, at 1 mM Mn2+ activation results in 35% of the activity with Mg2+) [Johnsen 2003]; 1 mM Mg2+ does not shows significant activity. No activity is observed with Ca2+ and Zn2+ [Johnsen 2003]; Zn2+ (divalent cation required, at 1 mM Zn2 activation results in 2.5% of the activity with Mg2+) [Johnsen 2003]
Activators (+) in Thermotoga maritima: AMP (allosteric activator) [Johnsen 2003]
Inhibitors (-) in Thermotoga maritima: ATP (allosteric inhibitor) [Johnsen 2003]; KCl (40 mM, 50-60% decrease in activity of recombinant enzyme) [Johnsen 2003]; NH4Cl (40 mM, 50-60% decrease in activity of recombinant enzyme) [Johnsen 2003]
Specific activity in Thermotoga maritima: 320 µmol/min/mg [Johnsen 2003]
Subunits in Thermotoga maritima: tetramer (4 * 51000, native enzyme, SDS-PAGE) [Johnsen 2003]; tetramer (4 * 56000, recombinant enzyme, SDS-PAGE) [Johnsen 2003]
Molecular weight in Thermotoga maritima: 51000 Da (4 * 51000, native enzyme, SDS-PAGE) [Johnsen 2003]; 56000 Da (4 * 56000, recombinant enzyme, SDS-PAGE) [Johnsen 2003]; 190000 Da (recombinant enzyme, gel filtration) [Johnsen 2003]; 194000 Da (native enzyme, gel filtration) [Johnsen 2003]
pH optimum in Thermotoga maritima: 5.9 (recombiannt enzyme) [Johnsen 2003]; 6 (native enzyme) [Johnsen 2003]
pH range in Thermotoga maritima: 5.5-7 (about 30% of maximal activity at pH 5.5 and 7.0) [Johnsen 2003]
Temperature optimum in Thermotoga maritima: 80 °C (recombinant enzyme) [Johnsen 2003]
Thermal stability in Thermotoga maritima: 100 °C (half-life: about 20 min, almost complete loss of activity after 120 min, native and recombinant enzyme, about 40% residual activity after 120 min incubation in presence of 1 M (NH4)2SO4) [Johnsen 2003]
Cloning in Thermotoga maritima: expression in Escherichia coli [Johnsen 2003]

Protein in Schizosaccharomyces pombe: fission yeast [Duncan 1989]; pyk1 (Q10208) [Nairn 1998]
Reaction and mechanism in Schizosaccharomyces pombe: ATP + pyruvate = ADP + phosphoenolpyruvate (sigmoidal kinetics with respect to phosphoenolpyruvate) [Nairn 1998]
Substrates and products in Schizosaccharomyces pombe: ADP + phosphoenolpyruvate => ATP + pyruvate [Duncan 1989]; ADP + phosphoenolpyruvate -> ATP + pyruvate [Nairn 1998]
Metals and ions in Schizosaccharomyces pombe: K+ [Duncan 1989]; K+ (requirement) [Nairn 1998]; Mg2+ (requirement) [Nairn 1998]
Activators (+) in Schizosaccharomyces pombe: D-fructose 1,6-diphosphate (activation) [Duncan 1989]; D-fructose 1,6-diphosphate (more evident in the presence of glycerol) [Duncan 1989]; D-fructose 1,6-diphosphate [Nairn 1998]
Source tissue in Schizosaccharomyces pombe: cell culture [Duncan 1989]
Subunits in Schizosaccharomyces pombe: dimer (2 * 55400, SDS-PAGE, predominantly a dimer, but also some tetramer) [Nairn 1998]; tetramer (2 * 55400, SDS-PAGE, predominantly a dimer, but also some tetramer) [Nairn 1998]
Molecular weight in Schizosaccharomyces pombe: 100000 Da (gel filtration) [Duncan 1989]; 55400 Da (2 * 55400, SDS-PAGE, predominantly a dimer, but also some tetramer) [Nairn 1998]; 120000-170000 Da (analytical ultracentrifugation) [Nairn 1998]
Temperature optimum in Schizosaccharomyces pombe: 25 °C (assay at) [Duncan 1989]
Stability in Schizosaccharomyces pombe: dialysis against 10 mM sodium phosphate or Tris-HCl, pH 7.5, for 18 h at 4°C, inactivates [Duncan 1989]
Storage in Schizosaccharomyces pombe: -20°C, in 10 mM Tris-HCl or sodium phosphate buffer, pH 7.5, 50% v/v glycerol, 18 h [Duncan 1989]; 4°C, in 10 mM Tris-HCl or sodium phosphate buffer, pH 7.5, 50% v/v glycerol, 18 h [Duncan 1989]; glycerol stabilizes during storage [Duncan 1989]
Purification in Schizosaccharomyces pombe: partial, dye-ligand chromatography [Duncan 1989]

Protein in Rhodotorula toruloides: studied in [Evans 1985]
Substrates and products in Rhodotorula toruloides: ADP + phosphoenolpyruvate -> ATP + pyruvate [Evans 1985]
Cofactors in Rhodotorula toruloides: AMP (not) [Evans 1985]
Metals and ions in Rhodotorula toruloides: K+ (requirement) [Evans 1985]; K+ (Km-value 1.6 mM) [Evans 1985]; Na+ (not) [Evans 1985]; NH4+ (can replace K+) [Evans 1985]; NH4+ (activation) [Evans 1985]; NH4+ (kinetics) [Evans 1985]
Activators (+) in Rhodotorula toruloides: D-fructose 1,6-diphosphate (activation) [Evans 1985]; glutamic acid (activation) [Evans 1985]
Inhibitors (-) in Rhodotorula toruloides: AMP (not) [Evans 1985]; ATP (ADP alleviates; kinetics) [Evans 1985]; citrate [Evans 1985]; CTP [Evans 1985]; GTP [Evans 1985]; isocitrate [Evans 1985]
KM in Rhodotorula toruloides: 0.12 mM for ADP [Evans 1985]; 0.4-0.57 mM for phosphoenolpyruvate [Evans 1985]
Source tissue in Rhodotorula toruloides: cell culture [Evans 1985]
Molecular weight in Rhodotorula toruloides: 190000 Da (gel filtration) [Evans 1985]
pH optimum in Rhodotorula toruloides: 8 [Evans 1985]
pH range in Rhodotorula toruloides: 7.6-8.2 [Evans 1985]

Protein in Synechococcus sp.: cyanobacterium, strain PCC 6301 [Knowles 2001]
Substrates and products in Synechococcus sp.: ADP + phosphoenolpyruvate -> ATP + pyruvate (ADP preferred substrate, UDP, IDP, GDP and CDP may also be used with lower effectivity) [Knowles 2001]
Metals and ions in Synechococcus sp.: K+ (not) [Knowles 2001]; Mg2+ (requirement) [Knowles 2001]; Mg2+ (either Mn2+ or Mg2+ are required) [Knowles 2001]; Mn2+ (either Mn2+ or Mg2+ are required) [Knowles 2001]; Na+ (not) [Knowles 2001]; NH4+ (not) [Knowles 2001]
Activators (+) in Synechococcus sp.: AMP (at 1 mM or below) [Knowles 2001]; D-ribose 5-phosphate [Knowles 2001]; glycerol 3-phosphate [Knowles 2001]
Inhibitors (-) in Synechococcus sp.: 2-oxoglutarate (at 5 mM, pH 7.0, 35% inhibition) [Knowles 2001]; ATP (at 1 mM, pH 7.0, 50% inhibition) [Knowles 2001]; citrate (at 5 mM, pH 7.0, 40% inhibition) [Knowles 2001]; fructose 1,6-diphosphate (at 5 mM, pH 7.0, 60% inhibition) [Knowles 2001]; phosphate (at 5 mM, pH 7.0, 40% inhibition) [Knowles 2001]
KM in Synechococcus sp.: 0.45 mM for phosphoenolpyruvate (allosteric enzyme, pH 7.5, 24°C) [Knowles 2001]; 0.54 mM for phosphoenolpyruvate (allosteric enzyme, pH 7.0, 24°C) [Knowles 2001]
Subunits in Synechococcus sp.: tetramer (4 * 66000, SDS-PAGE) [Knowles 2001]
Molecular weight in Synechococcus sp.: 66000 Da (4 * 66000, SDS-PAGE) [Knowles 2001]; 280000 Da (gel filtration) [Knowles 2001]
pH optimum in Synechococcus sp.: 7 [Knowles 2001]

Protein in Thermofilum pendens: Tpen_0330 (A1RX09) [De la Vega-Ruíz 2015]
Reaction and mechanism in Thermofilum pendens: ATP + pyruvate = ADP + phosphoenolpyruvate (the kinetic mechanism is random order with a rapid equilibrium) [De la Vega-Ruíz 2015]
Substrates and products in Thermofilum pendens: ADP + phosphoenolpyruvate -> ATP + pyruvate (the substrate binding order of the Thermofilum pendens enzyme is independent despite lacking an internal positive charge) [De la Vega-Ruíz 2015]
Metals and ions in Thermofilum pendens: Mg2+ (although the maximum activity is 3.8-fold higher with Mg2+ than with Mn2+, the K0.5 for Mn2+ is 250fold lower than the K0.5 for Mg2+, with no significant change in the constants for the substrates. This finding shows that Mn2+ is the preferred divalent cation, consistent with the geochemistry of the Archaean ocean) [De la Vega-Ruíz 2015]; Mn2+ (although the maximum activity is 3.8-fold higher with Mg2+ than with Mn2+, the K0.5 for Mn2+ is 250fold lower than the K0.5 for Mg2+, with no significant change in the constants for the substrates. This finding shows that Mn2+ is the preferred divalent cation, consistent with the geochemistry of the Archaean ocean) [De la Vega-Ruíz 2015]; the enzyme from Thermofilum pendens is K+-independent. Eukarya pyruvate kinases have glutamate at position 117 (numbered according to the rabbit muscle enzyme), whereas in Bacteria have either glutamate or lysine and in Archaea have other residues. Glutamate at this position makes pyruvate kinases K+-dependent, whereas lysine confers K+-independence because the positively charged residue substitutes for the monovalent cation charge. The enzyme from Thermofilum pendens has Val70 at the corresponding position [De la Vega-Ruíz 2015]
Inhibitors (-) in Thermofilum pendens: AMP (dead-end inhibitor) [De la Vega-Ruíz 2015]; oxalate (dead-end inhibitor) [De la Vega-Ruíz 2015]
Ki in Thermofilum pendens: 35 mM for AMP (pH 6.0, 45°C) [De la Vega-Ruíz 2015]
KM in Thermofilum pendens: the kinetic mechanism is random order with a rapid equilibrium [De la Vega-Ruíz 2015]; 0.092 mM for ADP (pH 6.0, 45°C, recombinant enzyme with His6 tag) [De la Vega-Ruíz 2015]; 0.14 mM for ADP (pH 6.0, 45°C, recombinant enzyme without His6 tag) [De la Vega-Ruíz 2015]
kcat in Thermofilum pendens: the kinetic mechanism is random order with a rapid equilibrium [De la Vega-Ruíz 2015]; 0.16 s-1 for ADP (pH 6.0, 45°C, in presence of Mg2+) [De la Vega-Ruíz 2015]; 0.2 s-1 for ADP (pH 6.0, 45°C, in presence of Mn2+) [De la Vega-Ruíz 2015]; 0.38 s-1 for phosphoenolpyruvate (pH 6.0, 45°C, in presence of Mg2+) [De la Vega-Ruíz 2015]; 1 s-1 for phosphoenolpyruvate (pH 6.0, 45°C, in presence of Mn2+) [De la Vega-Ruíz 2015]
kcat/KM in Thermofilum pendens: the kinetic mechanism is random order with a rapid equilibrium [De la Vega-Ruíz 2015]
pH optimum in Thermofilum pendens: 6 (assay at) [De la Vega-Ruíz 2015]
Temperature optimum in Thermofilum pendens: 45 °C (assay at) [De la Vega-Ruíz 2015]
Thermal stability in Thermofilum pendens: 99 °C (thermal stability studies of this enzyme show two calorimetric transitions, one attributable to the A and C domains (Tm of 99.2°C), and the other (Tm of 105.2°C) associated with the B domain. The calorimetric and kinetic data indicate that the B domain of the hyperthermophilic enzyme is more stable than the rest of the protein with a conformation that induces the catalytic readiness of the enzyme. Intra- and interdomain interactions of the crenarchaeota enzymes may account for their higher B domain stability) [De la Vega-Ruíz 2015]; 105 °C (thermal stability studies of this enzyme show two calorimetric transitions, one attributable to the A and C domains (Tm of 99.2°C), and the other (Tm of 105.2°C) associated with the B domain. The calorimetric and kinetic data indicate that the B domain of this hyperthermophilic enzyme is more stable than the rest of the protein with a conformation that induces the catalytic readiness of the enzyme. Intra- and interdomain interactions of the crenarchaeota enzymes may account for their higher B domain stability) [De la Vega-Ruíz 2015]

Protein in Acanthocardia tuberculata: cockle [Chrispeels 1985]
Natural substrates and products in Acanthocardia tuberculata: ADP + phosphoenolpyruvate -> ATP + pyruvate (allosteric enzyme) [Chrispeels 1985]
Substrates and products in Acanthocardia tuberculata: ADP + phosphoenolpyruvate -> ATP + pyruvate (positive cooperativity for phosphoenolpyruvate) [Chrispeels 1985]; GDP + phosphoenolpyruvate -> GTP + pyruvate (less effective than ADP) [Chrispeels 1985]; IDP + phosphoenolpyruvate -> ITP + pyruvate (less effective than ADP) [Chrispeels 1985]
Metals and ions in Acanthocardia tuberculata: K+ (requirement) [Chrispeels 1985]; Mn2+ (can partially replace Mg2+) [Chrispeels 1985]; Mn2+ (best activator) [Chrispeels 1985]; monovalent cation (requirement) [Chrispeels 1985]; NH4+ (requirement) [Chrispeels 1985]
Activators (+) in Acanthocardia tuberculata: D-fructose 1,6-diphosphate (activation) [Chrispeels 1985]
Inhibitors (-) in Acanthocardia tuberculata: citrate [Chrispeels 1985]; L-alanine (phosphoenolpyruvate- and Mg2+-dependent) [Chrispeels 1985]; L-lactate [Chrispeels 1985]
KM in Acanthocardia tuberculata: 0.049-0.1 mM for IDP (cosubstrate phosphoenolpyruvate) [Chrispeels 1985]; 0.2-0.35 mM for ADP [Chrispeels 1985]
Source tissue in Acanthocardia tuberculata: foot [Chrispeels 1985]; muscle (foot muscle) [Chrispeels 1985]
Subunits in Acanthocardia tuberculata: tetramer (4 * 70000) [Chrispeels 1985]
Molecular weight in Acanthocardia tuberculata: 70000 Da (4 * 70000) [Chrispeels 1985]; 282000 Da (gel filtration) [Chrispeels 1985]

Protein in Solanum tuberosum: PKc (Q3S1N4) [Oliver 2008]; studied in [Auslender 2015]
Natural substrates and products in Solanum tuberosum: ATP + pyruvate => ADP + phosphoenolpyruvate [Auslender 2015]
Substrates and products in Solanum tuberosum: ADP + phosphoenolpyruvate -> ATP + pyruvate [Oliver 2008]
Cofactors in Solanum tuberosum: ADP [Oliver 2008]
Inhibitors (-) in Solanum tuberosum: 2-oxoglutarate (potent inhibitor) [Auslender 2015]; citrate (potent inhibitor) [Auslender 2015]
Specific activity in Solanum tuberosum: 1.33 µmol/min/mg (crude extract, at pH 7.0 and 37°C) [Auslender 2015]; 34.76 µmol/min/mg (after 26.14fold purification, at pH 7.0 and 37°C) [Auslender 2015]
Function in Solanum tuberosum: physiological function (pyruvate kinase plays a crucial role in the regulation of pyruvate levels as well as the level of the alternative oxidase in heterotrophic plant tissue) [Oliver 2008]
Localisation in Solanum tuberosum: cytosol [Oliver 2008, Auslender 2015]
Source tissue in Solanum tuberosum: tuber [Oliver 2008, Auslender 2015]
Subunits in Solanum tuberosum: x * 58000, SDS-PAGE [Auslender 2015]
Molecular weight in Solanum tuberosum: 58000 Da (x * 58000, SDS-PAGE) [Auslender 2015]
pH range in Solanum tuberosum: 6.5 [Auslender 2015]
Temperature optimum in Solanum tuberosum: 40 °C [Auslender 2015]
Thermal stability in Solanum tuberosum: 25-75 °C (more than 60% activity between 25 and 75°C, the enzyme retains 80% of its activity after 2 min at 75°C) [Auslender 2015]
Cloning in Solanum tuberosum: expressed in Escherichia coli BL21(DE3) cells [Auslender 2015]
Purification in Solanum tuberosum: Ni-NTA resinchromatography [Auslender 2015]
Names used in Solanum tuberosum: PKC1 [Auslender 2015]; pyruvate kinase 1 [Auslender 2015]

Protein in Lithobates pipiens: grass frog [Flanders 1975]; studied in [Kayne 1973]
Substrates and products in Lithobates pipiens: ADP + phosphoenolpyruvate -> ATP + pyruvate [Flanders 1975, Kayne 1973]; specificity overview [Kayne 1973]
Metals and ions in Lithobates pipiens: Mg2+ [Flanders 1975]
Activators (+) in Lithobates pipiens: D-fructose diphosphate (activation) [Flanders 1975]; D-fructose diphosphate (cardiac and liver isozyme, together with phosphoenolpyruvate) [Flanders 1975]
Inhibitors (-) in Lithobates pipiens: L-alanine [Flanders 1975]
KM in Lithobates pipiens: kinetics overview [Kayne 1973]
Source tissue in Lithobates pipiens: liver [Flanders 1975]; muscle (skeletal) [Flanders 1975, Kayne 1973]; cell culture [Kayne 1973]; heart [Kayne 1973]
Subunits in Lithobates pipiens: structure overview [Kayne 1973]
Molecular weight in Lithobates pipiens: overview [Kayne 1973]
Temperature optimum in Lithobates pipiens: 15 °C (assay temperature of cardiac and liver enzyme, value must not exceed 15°C) [Flanders 1975]; 20-21 °C (muscle enzyme, assay at) [Flanders 1975]
Stability in Lithobates pipiens: glycerol, 50%, stabilizes [Flanders 1975]
Purification in Lithobates pipiens: major of 5 liver isozymes [Flanders 1975]; partially purified enzyme preparations from various organisms: overview [Kayne 1973]

Protein in Leishmania major: studied in [Etges 1988]
Natural substrates and products in Leishmania major: ADP + phosphoenolpyruvate -> ATP + pyruvate (involved in regulation of metabolism of an aerobic organism capable of net glucose synthesis) [Etges 1988]; ADP + phosphoenolpyruvate -> ATP + pyruvate (allosteric enzyme) [Etges 1988]
Substrates and products in Leishmania major: ADP + phosphoenolpyruvate -> ATP + pyruvate (positive cooperativity for phosphoenolpyruvate) [Etges 1988]
Metals and ions in Leishmania major: K+ (activation) [Etges 1988]; Mg2+ (activation) [Etges 1988]
Activators (+) in Leishmania major: D-fructose 1,6-diphosphate (activation) [Etges 1988]
Inhibitors (-) in Leishmania major: ATP (strong) [Etges 1988]; citrate [Etges 1988]; GTP [Etges 1988]; ITP [Etges 1988]; no inhibition by several amino acids [Etges 1988]
KM in Leishmania major: kinetic study [Etges 1988]
Source tissue in Leishmania major: promastigote [Etges 1988]
Subunits in Leishmania major: x * 59000 [Etges 1988]
Molecular weight in Leishmania major: 59000 Da (x * 59000) [Etges 1988]; 181000 Da [Etges 1988]
pH optimum in Leishmania major: 7 (in the absence of fructose 1,6-diphosphate) [Etges 1988]; 7.6 (in the presence of fructose 1,6-diphosphate) [Etges 1988]

Protein in Periplaneta americana: cockroach [Storey 1985]
Substrates and products in Periplaneta americana: ADP + phosphoenolpyruvate -> ATP + pyruvate [Storey 1985]
Metals and ions in Periplaneta americana: K+ (activation) [Storey 1985]; Mg2+ (Km-value: 0.8 mM) [Storey 1985]; Mn2+ (Km-value: 0.6 mM, flight muscle isozyme) [Storey 1985]
Activators (+) in Periplaneta americana: D-fructose 1,6-diphosphate (activation) [Storey 1985]; D-fructose 1,6-diphosphate (not) [Storey 1985]; D-fructose 1,6-diphosphate (strong activation, fat body enzyme) [Storey 1985]
Inhibitors (-) in Periplaneta americana: arginine phosphate (flight muscle isozyme: weak; fructose 1,6-diphosphate restores) [Storey 1985]; citrate (fat body isozyme; weak, flight muscle isozyme) [Storey 1985]; L-alanine (weak; weak, flight muscle isozyme) [Storey 1985]
KM in Periplaneta americana: 0.04-0.063 mM for phosphoenolpyruvate [Storey 1985]; 0.2-0.35 mM for ADP [Storey 1985]
Source tissue in Periplaneta americana: fat body [Storey 1985]; muscle (flight muscle) [Storey 1985]
Molecular weight in Periplaneta americana: 235000 Da [Storey 1985]
pI in Periplaneta americana: 5.75 (flight muscle isozyme) [Storey 1985]; 6.15 (fat body isozyme) [Storey 1985]
Purification in Periplaneta americana: 2 isozymes, in flight muscle and fat body [Storey 1985]

Protein in Cynodon dactylon: studied in [Ambasht 2002, Zervoudakis 2001, Zervoudakis 1997]
Reaction and mechanism in Cynodon dactylon: ATP + pyruvate = ADP + phosphoenolpyruvate (mechanism) [Ambasht 2002]
Natural substrates and products in Cynodon dactylon: ADP + phosphoenolpyruvate -> ATP + pyruvate (physiological role) [Ambasht 2002]
Substrates and products in Cynodon dactylon: ADP + phosphoenolpyruvate -> ATP + pyruvate [Ambasht 2002, Zervoudakis 2001, Zervoudakis 1997]
Metals and ions in Cynodon dactylon: overview [Ambasht 2002]
KM in Cynodon dactylon: assay and kinetics overview [Ambasht 2002]; coupled assay for leaf crude extracts [Zervoudakis 2001]; 0.064 mM for phosphoenolpyruvate [Zervoudakis 1997]; 0.235 mM for ADP [Zervoudakis 1997]
Source tissue in Cynodon dactylon: leaf [Zervoudakis 2001]
Post-translational modification in Cynodon dactylon: no S-S bonds [Zervoudakis 1997]
Subunits in Cynodon dactylon: overview [Ambasht 2002]; tetramer (4 * 50000, SDS-PAGE) [Zervoudakis 1997]
Molecular weight in Cynodon dactylon: 50000 Da (4 * 50000, SDS-PAGE) [Zervoudakis 1997]; 200000 Da (gel filtration) [Zervoudakis 1997]
pH optimum in Cynodon dactylon: 7.2 [Zervoudakis 1997]
Purification in Cynodon dactylon: overview [Ambasht 2002]; partial [Zervoudakis 1997]

Protein in Selenomonas ruminantium: pyk (Q9LBS6) (ruminal bacterium) [Asanuma 2001]
Substrates and products in Selenomonas ruminantium: ADP + phosphoenolpyruvate -> ATP + pyruvate [Asanuma 2001]
Metals and ions in Selenomonas ruminantium: K+ (activates) [Asanuma 2001]; Mg2+ (either Mn2+ or Mg2+ are required) [Asanuma 2001]; Mn2+ (either Mn2+ or Mg2+ are required) [Asanuma 2001]; Na+ (not) [Asanuma 2001]
Activators (+) in Selenomonas ruminantium: aspartate [Asanuma 2001]; D-fructose 1,6-diphosphate [Asanuma 2001]; phosphoenolpyruvate [Asanuma 2001]
Inhibitors (-) in Selenomonas ruminantium: phosphate (severe, restored by addition of fructose 1,6-diphosphate) [Asanuma 2001]
KM in Selenomonas ruminantium: 0.11 mM for phosphoenolpyruvate (allosteric enzyme, pH 7.0) [Asanuma 2001]; 0.24 mM for ADP (allosteric enzyme, pH 7.0) [Asanuma 2001]; 0.35 mM for ATP (allosteric enzyme, pH 7.0) [Asanuma 2001]; 0.48 mM for pyruvate (allosteric enzyme, pH 7.0) [Asanuma 2001]
Subunits in Selenomonas ruminantium: tetramer (4 * 51300, SDS-PAGE) [Asanuma 2001]
Molecular weight in Selenomonas ruminantium: 51300 Da (4 * 51300, SDS-PAGE) [Asanuma 2001]; 200000 Da (gel filtration) [Asanuma 2001]; 250000 Da (gel filtration) [Asanuma 2001]

Protein in Concholepas concholepas: studied in [Carvajal 1986, Leon 1982]
Substrates and products in Concholepas concholepas: ADP + phosphoenolpyruvate -> ATP + pyruvate [Carvajal 1986, Leon 1982]
Metals and ions in Concholepas concholepas: Mg2+ (requirement) [Carvajal 1986]; Mn2+ (requirement) [Carvajal 1986]
Activators (+) in Concholepas concholepas: D-fructose 2,6-diphosphate (allosteric effector) [Carvajal 1986]; D-fructose diphosphate (activation) [Carvajal 1986]; D-fructose 1,6-diphosphate (activation) [Leon 1982]
Inhibitors (-) in Concholepas concholepas: L-alanine (weak; weak, in the presence of Mn2+) [Carvajal 1986]; L-alanine (strong) [Leon 1982]; L-phenylalanine (strong) [Leon 1982]
Source tissue in Concholepas concholepas: foot [Carvajal 1986]; heart [Carvajal 1986]
Subunits in Concholepas concholepas: tetramer (4 * 58000, SDS-PAGE) [Leon 1982]
Molecular weight in Concholepas concholepas: 230000 Da [Carvajal 1986]; 58000 Da (4 * 58000, SDS-PAGE) [Leon 1982]; 234000 Da (gel filtration) [Leon 1982]
Purification in Concholepas concholepas: partial [Carvajal 1986]

Protein in Pyrobaculum aerophilum: studied in [Johnsen 2003]; pyk (Q8ZYE0) [Solomons 2013]
Natural substrates and products in Pyrobaculum aerophilum: ATP + pyruvate -> ADP + phosphoenolpyruvate (the enzyme catalyzes the final step of glycolysis) [Solomons 2013]
Substrates and products in Pyrobaculum aerophilum: ATP + pyruvate -> ADP + phosphoenolpyruvate [Solomons 2013]
Metals and ions in Pyrobaculum aerophilum: Co2+ (divalent cation required, at 1 mM Co2+ activation results in 80% of the activity with Mn2+) [Johnsen 2003]; Mn2+ (divalent cation required) [Johnsen 2003]; 1 mM Mg2+ does not shows significant activity. No activity is observed with Ca2+ and Zn2+ [Johnsen 2003]
Activators (+) in Pyrobaculum aerophilum: 3-phosphoglycerate (allosteric activator. Regulation of the enzyme by a carboxylate molecule rather than a sugar phosphate may reflect a step in the evolution of glycolysis that predates the dominance of sugars in metabolism) [Solomons 2013]
Function in Pyrobaculum aerophilum: physiological function (the enzyme catalyzes the final step of glycolysis) [Solomons 2013]
Subunits in Pyrobaculum aerophilum: tetramer (4 * 48000, SDS-PAGE) [Johnsen 2003]
Molecular weight in Pyrobaculum aerophilum: 48000 Da (4 * 48000, SDS-PAGE) [Johnsen 2003]; 205000 Da (gel filtration) [Johnsen 2003]
pH optimum in Pyrobaculum aerophilum: 6 [Johnsen 2003]
Temperature optimum in Pyrobaculum aerophilum: 98 °C (above) [Johnsen 2003]
Thermal stability in Pyrobaculum aerophilum: 100 °C (half-life: 220 min) [Johnsen 2003]
Crystal structure in Pyrobaculum aerophilum: hanging-drop vapor diffusion method at 18°C, crystal structure is determined to 2.2 A resolution [Solomons 2013]
Names used in Pyrobaculum aerophilum: PAE0819 (locus name) [Solomons 2013]

Protein in Yersinia enterocolitica: isozymes PykA and PykF encoded by genes pykA and pykF [Hofmann 2013]
Natural substrates and products in Yersinia enterocolitica: ATP + pyruvate -> ADP + phosphoenolpyruvate [Hofmann 2013]
Cofactors in Yersinia enterocolitica: ATP [Hofmann 2013]
Metals and ions in Yersinia enterocolitica: Mg2+ (required) [Hofmann 2013]
Activators (+) in Yersinia enterocolitica: D-fructose-1,6-bisphosphate (allosteric effector, binds to PykF but not to PykA) [Hofmann 2013]
Specific activity in Yersinia enterocolitica: 85 µmol/min/mg (purified recombinant PykA, pH 7.5, 30°C) [Hofmann 2013]; 108 µmol/min/mg (purified recombinant PykF, pH 7.5, 30°C) [Hofmann 2013]
Subunits in Yersinia enterocolitica: tetramer (4 * 50500, PykF, SDS-PAGE, circular dichroism spectroscopy, and gel filtration, 4 * 51500, PykA, SDS-PAGE, circular dichroism spectroscopy, and gel filtration) [Hofmann 2013]
Molecular weight in Yersinia enterocolitica: 50500 Da (4 * 50500, PykF, SDS-PAGE, circular dichroism spectroscopy, and gel filtration, 4 * 51500, PykA, SDS-PAGE, circular dichroism spectroscopy, and gel filtration) [Hofmann 2013]; 51500 Da (4 * 50500, PykF, SDS-PAGE, circular dichroism spectroscopy, and gel filtration, 4 * 51500, PykA, SDS-PAGE, circular dichroism spectroscopy, and gel filtration) [Hofmann 2013]
pH optimum in Yersinia enterocolitica: 7.5 (assay at) [Hofmann 2013]
Temperature optimum in Yersinia enterocolitica: 30 °C (assay at) [Hofmann 2013]
Crystal structure in Yersinia enterocolitica: purified recombinant untagged enzyme, synchrotron radiation small-angle X-ray scattering structure determination and analysis [Hofmann 2013]
Cloning in Yersinia enterocolitica: recombinant expression of isozymes PykA and PykF in Escherichia coli. Solubility of both PykA and PykF is superior when expression cultures are incubated at 27°C compared to 37°C, so that for large-scale production both proteins are expressed at 27°C after induction for 5 h [Hofmann 2013]
Purification in Yersinia enterocolitica: recombinant untagged isozymes PykA and PykF 2.71fold and 2.1fold, respectively, from Escherichia coli to near homogeneity by anion exchange chromatography and gel filtration [Hofmann 2013]
Names used in Yersinia enterocolitica: PykA [Hofmann 2013]; PykF [Hofmann 2013]

References:
[Etges 1988] Etges, R.; Mukkada, A.J. Purification and characterization of a metabolite-regulated pyruvate kinase from Leishmania major promastigotes (1988), Mol. Biochem. Parasitol., 27, 281-289.
[Carvajal 1986] Carvajal, N.; Gonzalez, R.; Moran, A. Properties of pyruvate kinase from the heart of Concholepas concholepas (1986), Comp. Biochem. Physiol. B, 85, 577-580.
[Chrispeels 1985] Chrispeels, M.J.; Gaede, G. Purification and characterization of pyruvate kinase from the foot muscle of the cockle, Cardium tuberculatum (1985), Comp. Biochem. Physiol. B, 82, 162-172.
[Storey 1985] Storey, K. Kinetic and regulatory properties of pyruvate kinase isozymes from flight muscle and fat body of the cockroach, Periplaneta americana (1985), J. Comp. Physiol. B, 155, 339-345.
[Lesicki 1984] Lesicki, A.; Jungst, M. Properties of pyruvate kinase from fat body of Tenebrio molitor L. larvae (1984), Bull. Soc. Amis Sci. Lett,Poznan,Ser. D, 24, 31-38.
[Leon 1982] Leon, O.; Moran, A.; Gonzalez, R. Purification and characterization of pyruvate kinase from muscle of the sea mollusk Concholepas concholepas (1982), Comp. Biochem. Physiol. B, 72, 65-69.
[Flanders 1975] Flanders, L.E.; Schloen, L.H.; Sallach, H.J. Isozymes of pyruvate kinase from the grasfrog (1975), Methods Enzymol., 42C, 166-175.
[Kayne 1973] Kayne, F.J. Pyruvate kinase (1973), The Enzymes,3rd Ed. (Boyer,P. D. ,ed. ), 8, 353-382.
[Duncan 1989] Duncan, D.; McGowan, J.; Price, N.C. Properties of pyruvate kinase from Schizosaccharomyces pombe (1989), Biochem. Soc. Trans., 17, 560-561.
[Evans 1985] Evans, C.T.; Ratledge, C. Partial purification and properties of pyruvate kinase and its regulatory role during lipid accumulation by the oleaginous yeast Rhodosporidium toruloides CBS 14 (1985), Can. J. Microbiol., 31, 479-484.
[Ambasht 2002] Ambasht, P.K.; Kayastha, A.M. Plant pyruvate kinase (2002), Biol. Plant., 45, 1-10.
[Nairn 1998] Nairn, J.; Duncan, D.; Gray, L.M.; Urquhart, G.; Binnie, M.; Byron, O.; Fothergill-Gilmore, L.A.; Price, N.C. Purification and characterization of pyruvate kinase from Schizosaccharomyces pombe: evidence for an unusual quaternary structure (1998), Protein Expr. Purif., 14, 247-253.
[Asanuma 2001] Asanuma, N.; Hino, T. Molecular characterization, enzyme properties and transcriptional regulation of phosphoenolpyruvate carboxykinase and pyruvate kinase in a ruminal bacterium, Selenomonas ruminantium (2001), Microbiology, 147, 681-690.
[Knowles 2001] Knowles, V.L.; Smith, C.S.; Smith, C.R.; Plaxton, W.C. Structural and regulatory properties of pyruvate kinase from the cyanobacterium Synechococcus PCC 6301 (2001), J. Biol. Chem., 276, 20966-20972.
[Zervoudakis 2001] Zervoudakis, G.; Georgiou, C.D.; Angelopoulos, K. Pyruvate kinase activity in crude extracts of leaves of Cynodon dactylon and other C4 plants (2001), Russ. J. Plant Physiol., 48, 171-175.
[Zervoudakis 1997] Zervoudakis, G.; Georgiou, C.D.; Mavroidis, M.; Kokolakis, G.; Angelopoulos, K. Characterization of purified leaf cytosolic pyruvate kinase from the C4 plant Cynodon dactylon (1997), Physiol. Plant., 101, 563-569.
[Johnsen 2003] Johnsen, U.; Hansen, T.; Schoenheit, P. Comparative analysis of pyruvate kinases from the hyperthermophilic archaea Archaeoglobus fulgidus, Aeropyrum pernix, and Pyrobaculum aerophilum and the hyperthermophilic bacterium Thermotoga maritima. Unusual regulatory properties in hyperthermophilic archaea (2003), J. Biol. Chem., 278, 25417-25427.
[Papadopoulos 2005] Papadopoulos, A.I.; Anagnostis, A.; Lazarou, D. Effect of insecticide injection on pyruvate kinase of the insect Tenebrio molitor (Coleopteran) (2005), Pestic. Biochem. Physiol., 82, 115-124.
[Oliver 2008] Oliver, S.N.; Lunn, J.E.; Urbanczyk-Wochniak, E.; Lytovchenko, A.; van Dongen, J.T.; Faix, B.; Schmaelzlin, E.; Fernie, A.R.; Geigenberger, P. Decreased expression of cytosolic pyruvate kinase in potato tubers leads to a decline in pyruvate resulting in an in vivo repression of the alternative oxidase (2008), Plant Physiol., 148, 1640-1654.
[Hofmann 2013] Hofmann, J.; Heider, C.; Li, W.; Krausze, J.; Roessle, M.; Wilharm, G. Recombinant production of Yersinia enterocolitica pyruvate kinase isoenzymes PykA and PykF (2013), Protein Expr. Purif., 88, 243-247.
[Solomons 2013] Solomons, J.T.; Johnsen, U.; Schönheit, P.; Davies, C. 3-Phosphoglycerate is an allosteric activator of pyruvate kinase from the hyperthermophilic archaeon Pyrobaculum aerophilum (2013), Biochemistry, 52, 5865-5875.
[De la Vega-Ruíz 2015] De la Vega-Ruíz, G.; Domínguez-Ramírez, L.; Riveros-Rosas, H.; Guerrero-Mendiola, C.; Torres-Larios, A.; Hernández-Alcántara, G.; García-Trejo, J.J.; Ramírez-Silva, L. New insights on the mechanism of the K+-independent activity of crenarchaeota pyruvate kinases (2015), PLoS One, 10, e0119233.
[Auslender 2015] Auslender, E.L.; Dorion, S.; Dumont, S.; Rivoal, J. Expression, purification and characterization of Solanum tuberosum recombinant cytosolic pyruvate kinase (2015), Protein Expr. Purif., 110, 7-13.